MNXR130297: NADH peroxidase

Reaction: NADH + doxorubicin = Unknown + NAD(+)
Not balanced or not checked.
EC numbers: 1.11.1.1 (NADH peroxidase)

The same reaction in each source database:
- SABIO-RK 11186: NADH + H+ + Adriamycin = Unknown + NAD+
